glycolipid desaturation

Organisms with evidence: Arabidopsis thaliana
Source: MetaCyc

Reactions in order:
1. 1-18:1-2-16:0-monogalactosyldiacylglycerol + oxygen + 2 reduced ferredoxin [iron-sulfur] cluster + 2 H+ => 1-18:1-2-16:1-monogalactosyldiacylglycerol + 2 H2O + 2 oxidized ferredoxin [iron-sulfur] cluster (EC 1.14.19.42; RXN-1728)
   enzyme: 1-18:1-2-16:0-monogalactosyldiacylglycerol desaturase [Arabidopsis thaliana], encoded by ADS3 (At3g15850)
2. 1-18:1-2-16:1-monogalactosyldiacylglycerol + oxygen + 2 reduced ferredoxin [iron-sulfur] cluster + 2 H+ => 1-18:1-2-16:2-monogalactosyldiacylglycerol + 2 H2O + 2 oxidized ferredoxin [iron-sulfur] cluster (EC 1.14.19.23; RXN-8302)
   enzyme: 1-18:1-2-16:2-monogalactosyldiacylglycerol synthase [Arabidopsis thaliana], encoded by FAD6 (At4g30950)
3. 1-18:1-2-16:2-monogalactosyldiacylglycerol + oxygen + 2 reduced ferredoxin [iron-sulfur] cluster + 2 H+ => 1-18:1-2-16:3-monogalactosyldiacylglycerol + 2 H2O + 2 oxidized ferredoxin [iron-sulfur] cluster (EC 1.14.19.35; RXN-8303)
   enzyme: 1-18:1-2-16:2-monogalactosyldiacylglycerol desaturase [Arabidopsis thaliana], encoded by FAD7 (At3g11170), FAD8 (At5g05580)
4. 1-18:1-2-16:3-monogalactosyldiacylglycerol + oxygen + 2 reduced ferredoxin [iron-sulfur] cluster + 2 H+ => 1-18:2-2-16:3-monogalactosyldiacylglycerol + 2 H2O + 2 oxidized ferredoxin [iron-sulfur] cluster (EC 1.14.19.23; RXN-8300)
   enzyme: 1-18:1-2-16:3-monogalactosyldiacylglycerol desaturase [Arabidopsis thaliana], encoded by FAD6 (At4g30950)
5. 1-18:1-2-16:2-monogalactosyldiacylglycerol + oxygen + 2 reduced ferredoxin [iron-sulfur] cluster + 2 H+ => 1-18:2-2-16:2-monogalactosyldiacylglycerol + 2 H2O + 2 oxidized ferredoxin [iron-sulfur] cluster (EC 1.14.19.23; RXN-8298)
   enzyme: 1-18:1-2-16:2-monogalactosyldiacylglycerol desaturase [Arabidopsis thaliana], encoded by FAD6 (At4g30950)
   follows step 2
6. 1-18:1-2-16:0-monogalactosyldiacylglycerol + oxygen + 2 reduced ferredoxin [iron-sulfur] cluster + 2 H+ => 1-18:2-2-16:0-monogalactosyldiacylglycerol + 2 H2O + 2 oxidized ferredoxin [iron-sulfur] cluster (EC 1.14.19.23; RXN-8294)
   enzyme: 1-18:1-2-16:0-monogalactosyldiacylglycerol desaturase [Arabidopsis thaliana], encoded by FAD6 (At4g30950)
7. 1-18:2-2-16:0-monogalactosyldiacylglycerol + oxygen + 2 reduced ferredoxin [iron-sulfur] cluster + 2 H+ => 1-18:2-2-16:1-monogalactosyldiacylglycerol + 2 H2O + 2 oxidized ferredoxin [iron-sulfur] cluster (EC 1.14.19.42; RXN-8304)
   enzyme: 1-18:2-2-16:0-monogalactosyldiacylglycerol desaturase [Arabidopsis thaliana], encoded by ADS3 (At3g15850)
8. 1-18:2-2-16:1-monogalactosyldiacylglycerol + oxygen + 2 reduced ferredoxin [iron-sulfur] cluster + 2 H+ => 1-18:2-2-16:2-monogalactosyldiacylglycerol + 2 H2O + 2 oxidized ferredoxin [iron-sulfur] cluster (EC 1.14.19.23; RXN-8305)
   enzyme: 1-18:2-2-16:1-monogalactosyldiacylglycerol desaturase [Arabidopsis thaliana], encoded by FAD6 (At4g30950)
9. 1-18:2-2-16:2-monogalactosyldiacylglycerol + oxygen + 2 reduced ferredoxin [iron-sulfur] cluster + 2 H+ => 1-18:2-2-16:3-monogalactosyldiacylglycerol + 2 H2O + 2 oxidized ferredoxin [iron-sulfur] cluster (EC 1.14.19.35; RXN-8306)
   enzyme: 1-18:2-2-16:2-monogalactosyldiacylglycerol desaturase [Arabidopsis thaliana], encoded by FAD8 (At5g05580)
   enzyme: 1-18:2-2-16:3-monogalactosyldiacylglycerol synthase [Arabidopsis thaliana], encoded by FAD7 (At3g11170)
   follows step 5
10. 1-18:2-2-16:3-monogalactosyldiacylglycerol + oxygen + 2 reduced ferredoxin [iron-sulfur] cluster + 2 H+ => 1-18:3-2-16:3-monogalactosyldiacylglycerol + 2 H2O + 2 oxidized ferredoxin [iron-sulfur] cluster (EC 1.14.19.35; RXN-8301)
   enzyme: 1-18:2-2-16:3-monogalactosyldiacylglycerol desaturase [Arabidopsis thaliana], encoded by FAD8 (At5g05580), FAD7 (At3g11170)
   follows step 4
11. 1-18:2-2-16:0-monogalactosyldiacylglycerol + oxygen + 2 reduced ferredoxin [iron-sulfur] cluster + 2 H+ => 1-18:3-2-16:0-monogalactosyldiacylglycerol + 2 H2O + 2 oxidized ferredoxin [iron-sulfur] cluster (EC 1.14.19.35; RXN-8295)
   enzyme: 1-18:2-2-16:0-monogalactosyldiacylglycerol desaturase [Arabidopsis thaliana], encoded by FAD8 (At5g05580), FAD7 (At3g11170)
   follows step 6
12. 1-18:3-2-16:0-monogalactosyldiacylglycerol + oxygen + 2 reduced ferredoxin [iron-sulfur] cluster + 2 H+ => 1-18:3-2-16:1-monogalactosyldiacylglycerol + 2 H2O + 2 oxidized ferredoxin [iron-sulfur] cluster (EC 1.14.19.42; RXN-8307)
   enzyme: 1-18:3-2-16:0-monogalactosyldiacylglycerol desaturase [Arabidopsis thaliana], encoded by ADS3 (At3g15850)
13. 1-18:1-2-16:1-monogalactosyldiacylglycerol + oxygen + 2 reduced ferredoxin [iron-sulfur] cluster + 2 H+ => 1-18:2-2-16:1-monogalactosyldiacylglycerol + 2 H2O + 2 oxidized ferredoxin [iron-sulfur] cluster (EC 1.14.19.23; RXN-8296)
   enzyme: 1-18:1-2-16:1-monogalactosyldiacylglyceroldesaturase [Arabidopsis thaliana], encoded by FAD6 (At4g30950)
   follows step 1
14. 1-18:2-2-16:1-monogalactosyldiacylglycerol + oxygen + 2 reduced ferredoxin [iron-sulfur] cluster + 2 H+ => 1-18:3-2-16:1-monogalactosyldiacylglycerol + 2 H2O + 2 oxidized ferredoxin [iron-sulfur] cluster (EC 1.14.19.35; RXN-8297)
   enzyme: 1-18:2-2-16:1-monogalactosyldiacylglycerol desaturase [Arabidopsis thaliana], encoded by FAD8 (At5g05580), FAD7 (At3g11170)
   follows step 7
15. 1-18:3-2-16:1-monogalactosyldiacylglycerol + oxygen + 2 reduced ferredoxin [iron-sulfur] cluster + 2 H+ => 1-18:3-2-16:2-monogalactosyldiacylglycerol + 2 H2O + 2 oxidized ferredoxin [iron-sulfur] cluster (EC 1.14.19.23; RXN-8308)
   enzyme: 1-18:3-2-16:1-monogalactosyldiacylglycerol desaturase [Arabidopsis thaliana], encoded by FAD6 (At4g30950)
   follows step 12
16. 1-18:2-2-16:2-monogalactosyldiacylglycerol + oxygen + 2 reduced ferredoxin [iron-sulfur] cluster + 2 H+ => 1-18:3-2-16:2-monogalactosyldiacylglycerol + 2 H2O + 2 oxidized ferredoxin [iron-sulfur] cluster (EC 1.14.19.35; RXN-8299)
   enzyme: 1-18:2-2-16:2-monogalactosyldiacylglycerol desaturase [Arabidopsis thaliana], encoded by FAD8 (At5g05580), FAD7 (At3g11170)
   follows step 5
17. 1-18:3-2-16:2-monogalactosyldiacylglycerol + oxygen + 2 reduced ferredoxin [iron-sulfur] cluster + 2 H+ => 1-18:3-2-16:3-monogalactosyldiacylglycerol + 2 H2O + 2 oxidized ferredoxin [iron-sulfur] cluster (EC 1.14.19.35; RXN-8309)
   enzyme: 1-18:3-2-16:2-monogalactosyldiacylglycerol desaturase [Arabidopsis thaliana], encoded by FAD7 (At3g11170), FAD8 (At5g05580)
   follows step 15
18. 1-18:2-2-18:2-digalactosyldiacylglycerol + oxygen + 2 reduced ferredoxin [iron-sulfur] cluster + 2 H+ => 1-18:3-2-18:2-digalactosyldiacylglycerol + 2 H2O + 2 oxidized ferredoxin [iron-sulfur] cluster (EC 1.14.19.35; RXN-8310)
   enzyme: 1-18:2-2-18:2-digalactosyldiacylglycerol desaturase [Arabidopsis thaliana], encoded by FAD8 (At5g05580), FAD7 (At3g11170)
19. 1-18:3-2-18:2-digalactosyldiacylglycerol + oxygen + 2 reduced ferredoxin [iron-sulfur] cluster + 2 H+ => 1-18:3-2-18:3-digalactosyldiacylglycerol + 2 H2O + 2 oxidized ferredoxin [iron-sulfur] cluster (EC 1.14.19.35; RXN-8311)
   enzyme: 1-18:3-2-18:3-digalactosyldiacylglycerol synthase [Arabidopsis thaliana], encoded by FAD7 (At3g11170)
   enzyme: 1-18:3-2-18:2-digalactosyldiacylglycerol desaturase [Arabidopsis thaliana], encoded by FAD8 (At5g05580)
20. 1-18:2-2-18:2-digalactosyldiacylglycerol + oxygen + 2 reduced ferredoxin [iron-sulfur] cluster + 2 H+ => 1-18:2-2-18:3-digalactosyldiacylglycerol + 2 H2O + 2 oxidized ferredoxin [iron-sulfur] cluster (EC 1.14.19.35; RXN-8313)
   enzyme: 1-18:2-2-18:2-digalactosyldiacylglycerol desaturase [Arabidopsis thaliana], encoded by FAD8 (At5g05580)
   enzyme: 1-18:2-2-18:3-digalactosyldiacylglycerol synthase [Arabidopsis thaliana], encoded by FAD7 (At3g11170)
21. 1-18:2-2-18:3-digalactosyldiacylglycerol + oxygen + 2 reduced ferredoxin [iron-sulfur] cluster + 2 H+ => 1-18:3-2-18:3-digalactosyldiacylglycerol + 2 H2O + 2 oxidized ferredoxin [iron-sulfur] cluster (EC 1.14.19.35; RXN-8314)
   enzyme: 1-18:2-2-18:3-digalactosyldiacylglycerol desaturase [Arabidopsis thaliana], encoded by FAD7 (At3g11170), FAD8 (At5g05580)
22. 1-18:1-2-16:0-digalactosyldiacylglycerol + oxygen + 2 reduced ferredoxin [iron-sulfur] cluster + 2 H+ => 1-18:2-2-16:0-digalactosyldiacylglycerol + 2 H2O + 2 oxidized ferredoxin [iron-sulfur] cluster (EC 1.14.19.23; RXN-8363)
   enzyme: 1-18:1-2-16:0-digalactosyldiacylglycerol desaturase [Arabidopsis thaliana], encoded by FAD6 (At4g30950)
23. 1-18:2-2-16:0-digalactosyldiacylglycerol + oxygen + a reduced unknown electron carrier => 1-18:3-2-16:0-digalactosyldiacylglycerol + 2 H2O + an oxidized unknown electron carrier (EC 1.14.19.35; RXN-8364)
   enzyme: 1-18:2-2-16:0-digalactosyldiacylglycerol desaturase [Arabidopsis thaliana], encoded by FAD8 (At5g05580)
   enzyme: 1-18:3-2-16:0-digalactosyldiacylglycerol synthase [Arabidopsis thaliana], encoded by FAD7 (At3g11170)
24. 1-18:2-2-18:2-monogalactosyldiacylglycerol + oxygen + 2 reduced ferredoxin [iron-sulfur] cluster + 2 H+ => 1-18:2-2-18:3-monogalactosyldiacylglycerol + 2 H2O + 2 oxidized ferredoxin [iron-sulfur] cluster (EC 1.14.19.35; RXN-8367)
   enzyme: 1-18:2-2-18:2-monogalactosyldiacylglycerol desaturase [Arabidopsis thaliana], encoded by FAD8 (At5g05580)
   enzyme: 1-18:2-2-18:3-monogalactosyldiacylglycerol synthase [Arabidopsis thaliana], encoded by FAD7 (At3g11170)
25. 1-18:2-2-18:3-monogalactosyldiacylglycerol + oxygen + 2 reduced ferredoxin [iron-sulfur] cluster + 2 H+ => 1-18:3-2-18:3-monogalactosyldiacylglycerol + 2 H2O + 2 oxidized ferredoxin [iron-sulfur] cluster (EC 1.14.19.35; RXN-8368)
   enzyme: 1-18:2-2-18:3-monogalactosyldiacylglycerol desaturase [Arabidopsis thaliana], encoded by FAD8 (At5g05580)
   enzyme: 1-18:2-2-18:3-monogalactosyldiacylglyceroldesaturase [Arabidopsis thaliana], encoded by FAD7 (At3g11170)
26. 1-18:2-2-18:2-monogalactosyldiacylglycerol + oxygen + 2 reduced ferredoxin [iron-sulfur] cluster + 2 H+ => 1-18:3-2-18:2-monogalactosyldiacylglycerol + 2 H2O + 2 oxidized ferredoxin [iron-sulfur] cluster (EC 1.14.19.35; RXN-8366)
   enzyme: 1-18:2-2-18:2-monogalactosyldiacylglycerol desaturase [Arabidopsis thaliana], encoded by FAD7 (At3g11170), FAD8 (At5g05580)
27. 1-18:3-2-18:2-monogalactosyldiacylglycerol + oxygen + 2 reduced ferredoxin [iron-sulfur] cluster + 2 H+ => 1-18:3-2-18:3-monogalactosyldiacylglycerol + 2 H2O + 2 oxidized ferredoxin [iron-sulfur] cluster (EC 1.14.99.35; RXN-8369)
   enzyme: 1-18:3-2-18:2-monogalactosyldiacylglycerol desaturase [Arabidopsis thaliana], encoded by FAD8 (At5g05580), FAD7 (At3g11170)
28. 1-16:0-2-18:2-digalactosyldiacylglycerol + oxygen + 2 reduced ferredoxin [iron-sulfur] cluster + 2 H+ => 1-16:0-2-18:3-digalactosyldiacylglycerol + 2 H2O + 2 oxidized ferredoxin [iron-sulfur] cluster (EC 1.14.19.35; RXN-8365)
   enzyme: 1-16:0-2-18:2-digalactosyldiacylglycerol desaturase [Arabidopsis thaliana], encoded by FAD7 (At3g11170), FAD8 (At5g05580)

Genes (4): ADS3, FAD6, FAD7, FAD8

Identifier: PWY-782
Synonyms: fatty acid desaturation; polyunsaturated glycolipid biosynthesis
Pathway class: Glycolipid Biosynthesis
Linked pathways: 1-18:2-2-18:2-monogalactosyldiacylglycerol -> galactolipid biosynthesis I; 1-16:0-2-18:2-digalactosyldiacylglycerol -> galactolipid biosynthesis I; 1-18:1-2-16:0-digalactosyldiacylglycerol -> galactolipid biosynthesis I; 1-18:2-2-18:2-digalactosyldiacylglycerol -> galactolipid biosynthesis I; 1-18:1-2-16:0-monogalactosyldiacylglycerol -> galactolipid biosynthesis I
Expected taxonomic range: Viridiplantae
